Pathway figure: Simplified representation of the anthocyanin biosynthetic pathway
Paper: Anthocyanins Are Key Regulators of Drought Stress Tolerance in Tobacco. Valerio Cirillo, et al. Biology (Basel). 2021 Feb;10(2):139. PMC7916658, Figure 1
Candidate Homo sapiens genes, from OCR of the figure and alias matching: LYST, CHRDL1

Caption: A simplified representation of the anthocyanin biosynthetic pathway. CHS, chalcone synthase; CHI, chalcone isomerase; F3H, flavanone 3-hydroxylase; F3′H, flavonoid 3′-hydroxylase; F3′5′H, flavonoid 3′,5′-hydroxylase; DFR, dihydroflavonol 4-reductase; ANS, anthocyanidin synthase; UFGT, flavonoid 3-O-glucosyltransferase. StAN1 is the transcription factor, which regulates anthocyanin biosynthesis in Solanum tuberosum.
